Ubiquitin E3 ligase (SMAD7, SMURF1) - TGFBR1
Homo sapiens, CORUM

SMAD7 associates with SMURF1 in the nucleus and is exported to the cytoplasm. Thus SMAD7 recruits SMURF1 to TGF-betaRI, resulting in the degradation of Tgf-betaRI.

Synonyms: TGF-beta receptor I-SMAD7-SMURF1 complex
Functions: cytoplasm; ubiquitin-dependent protein catabolic process; transforming growth factor beta receptor signaling pathway; protein ubiquitination; proteasome-mediated ubiquitin-dependent protein catabolic process
Cell line: COS cells
Purification: anti tag coimmunoprecipitation
Reference: PMID 11278251

Subunits (3):
- TGFBR1 (transforming growth factor beta receptor 1): TGF-beta receptor type-1
- SMAD7 (SMAD family member 7): Mothers against decapentaplegic homolog 7
- SMURF1 (SMAD specific E3 ubiquitin protein ligase 1): E3 ubiquitin-protein ligase SMURF1
